RFXANK: pathway-derived functional interactions
Reactome functional interaction network. Organism: Homo sapiens.

- RFXANK is acted on by [expression control] EP300, GABPA.
- RFXANK is functionally linked, without direction, to [same complex, shared input] HDAC4, HDAC5.